4-methoxyestradiol
Homo sapiens, Comparative Toxicogenomics Database, MeSH C045018

Interactions in context:
- CYP1B1 protein results in increased abundance of 4-methoxyestradiol (PMID 9706865)
- Tetrachlorodibenzodioxin promotes the reaction [CYP1B1 protein results in increased abundance of 4-methoxyestradiol] (PMID 9706865)
- Tetradecanoylphorbol Acetate promotes the reaction [Tetrachlorodibenzodioxin promotes the reaction [CYP1B1 protein results in increased abundance of 4-methoxyestradiol]] (PMID 9706865)
